Maturity2, a novel regulator of flowering time in Sorghum bicolor, increases expression of SbPRR37 and SbCO in long days delaying flowering
Maturity2, a novel regulator of flowering time in Sorghum bicolor, increases expression of SbPRR37 and SbCO in long days delaying flowering. Anna L. Casto, et al. PLoS One. 2019;14(4):e0212154. PMC6457528, F7

Ma2 and Ma4 work codependently to enhance the expression of SbPRR37 and SbCO. In LD, SbPRR37 and SbCO in turn repress the expression of the SbCN genes, especially SbCN12, to repress the floral transition.

Possible Homo sapiens genes, matched automatically to the figure's text: EHD1
